diallyl trisulfide (part 1 of 2)
Homo sapiens, Comparative Toxicogenomics Database, MeSH C042577

Diallyl trisulfide results in decreased expression of mRNA:
- ABCA1, ANLN, APOBEC3B, ARL6IP1, ASPM, AURKA, AURKB, BDKRB2, BIRC5, BUB1, CCDC34, CCL2, CCNA2, CCNB1, CCNB2, CCNF, CD70, CDC20, CDC25B, CDCA2, CDCA3, CDCA8, CDK1, CDKN2C, CDKN3, CENPA, CENPE, CENPF, CENPM, CEP55, CIT, CKAP2, CKAP2L, CKS1B, COL1A1, COL5A3, COL8A1, MT-CO1, MT-CO2, CREB3L2, DEPDC1, DEPDC1B, DHFR, DHRS3, DLGAP5, EFEMP1, ESPL1, F2R, RUMY4, SACK1D, FOXM1, GABARAPL1, GTSE1, GULP1, H1-2, H2AX, H2AZ1, H2AZ2, HJURP, HMGB2, HMGN2, HMMR, HSPA12A, HYLS1, IER2, IFI44L, IFIT1, IFIT3, IGFBP3, INCENP, JAG1, KIF11, KIF14, KIF15, KIF18B, KIF20A, KIF22, KIF23, KIF2C, KIF4A, KIFC1, KNL1, KNSTRN, KPNA2, LDHA, LMNB1, LYPD6B, MAD2L1, MAP3K14, MCM7, MEST, MID1, MKI67, MRPL30, MXD3, MYBL2, NCAPD2, NCAPG2, NCAPH, MT-ND5, NDC80, NEIL3, NEK2, NEURL1B, NOTCH3, NR2F1, NRGN, NUF2, NUSAP1, OTULINL, PARPBP, PBK, PCDH18, PCLAF, PDGFRB, PEX19, PHF19, PIEZO2, PIF1, PIMREG, PLK1, POC1A, PRC1, PRR11, PSRC1, PTBP1, PTTG1, RACGAP1, RAVER1, RHNO1, RHOQ, RRM2, RTEL1, SAMD9, SAPCD2, SCARA3, SCUBE3, SDC2, SDF2L1, SGO2, SIPA1L2, SIX1, SLC2A1, SLC39A1, SPAG5, STIL, STRA6, SUV39H1, SYNE2, SYNM (PMID 34995734)
- TACC3, TK1, TMEM178B, TMEM97, TIPE1, TNFRSF19, TNFSF9, TOP2A, TPX2, TRIB2, TRIM62, TROAP, TTK, TUBA1B, TUBA1C, TUBA4A, TUBB2A, TUBB3, TUBB4B, TUBG1, TYMS, UBE2C, VCAN, VDR, VMA12, VSIR, WDR62, XIAP, ZBED1, ZWINT (PMID 34995734)
- CCND1, HES1, HEY1, HEY2, MIR21, MMP2, MMP9, NOTCH1, VEGFA (PMID 23430952)
- CLDN1, CLDN2, CLDN3, CLDN4, CLDN5 (PMID 24084732)
- NANOG, POU5F1, SOX2 (PMID 33751676)
- ABCC3, ABCC4 (PMID 22397993)
- AKT1, BCL2 (PMID 19823037)
- FOXQ1, MYC (PMID 27129776)
- AR (PMID 19622577)
- CYP7A1 (PMID 16382202)
- GSTP1 (PMID 16344271)
- KLF4 (PMID 38821455)
- MIR221 (PMID 23663050)
- PTGS2 (PMID 15523159)
- RELA (PMID 24788927)
- TNF (PMID 16110831)

Diallyl trisulfide results in increased expression of mRNA:
- ABCC3, ABCC9, ACTR1A, ADAMTS1, AHNAK2, AKR1C1, AMPD3, ANGPTL4, AOX1, APBA1, APH1B, ATP13A3, ATP2B4, BACH1, BATF3, BIVM, BRSK1, C3orf52, CD274, CFLAR, CITED2, CLDN1, CLDN12, CLMP, CLPTM1L, CLU, CMKLR2, CNTN3, CORO2B, CORO7, CREB5, CREBRF, CSF2, CSF3, CXCL2, CXCL3, CXCL8, CYSTM1, DAZAP2, DIRAS1, DUSP1, DUSP5, EPGN, EPHB1, EREG, ESM1, FGF2, FNDC4, FOXD1, FOXG1, FTH1, FTL, G0S2, GDNF, GEM, GSAP, HAS2, HBEGF, HDAC9, HIPK2, HIVEP2, HLX, HNRNPA1L2, HSPA6, IL11, IL12A, IL13RA2, IL24, IL4R, IL6, IRAK2, KRT34, KRTAP1-1, KRTAP1-5, KRTAP4-8, LIF, LONRF1, MAP3K7CL, MED29, METRNL, MGAT4B, MGLL, MMP3, NABP1, NFKBIZ, NIPA1, NR4A1, NSMF, OPHN1, PALM2AKAP2, PANX2, PCDHGA2, PLCB4, PLCXD1, POPDC3, PPP1R15A, PTGS2, PTPRO, PYGO1, RBMS2, RELN, RGMB, RND3, RRAD, RTL10, S1PR1, SAT1, SCG5, SERPINB2, SGK1, SH2D2A, SH2D5, SLC17A5, SLC25A36, SLC2A3, SLC37A2, SLC7A2, SMOC1, SNX24, SOD2, SPP1, SPRY2, STC1, STXBP1, SYT16, TBKBP1, TBX2, TBXA2R, TMEM154, TMEM158, TMEM40, TMEM47, TNFAIP3, TRAPPC5, TRIM58, UBFD1, UGCG, USP53, UST, UTP14C, VPS9D1, WDR37, XDH, ZDHHC12, ZNF239, ZNF580, ZNF672 (PMID 34995734)
- GCLC, GCLM, NCF2, SLC6A6, SQSTM1 (PMID 34887701)
- ABCB1, ABCC1, ABCC4, ABCC6 (PMID 22397993)
- BAX, CCND1, FAS, TP53 (PMID 19823037)
- MIR143, MIR145, MIR200B, MIR200C (PMID 23430952)
- FOLR1, S100A6 (PMID 11925593)
- GADD45A, NDRG1 (PMID 17937621)
- HMOX1, NQO1 (PMID 24489685)
- HNF4A, PPARA (PMID 16382202)
- LAMTOR5, SERPINE2 (PMID 11925594)
- TIMP1, TIMP2 (PMID 24084732)
- ANXA1 (PMID 16344271)
- BBC3 (PMID 24460275)
- BIRC5 (PMID 21411500)
- CASP3 (PMID 21574149)
- CDKN1A (PMID 16222732)
- DACH1 (PMID 27129776)
- NFKBIA (PMID 24788927)

Diallyl trisulfide results in decreased expression of protein:
- ATP5PD, CAPZA1, CFL1, CSTB, DDT, EIF4H, GAPDH, GSTP1, H2BC14, HNRNPA2B1, KRT8, TPT1, VDAC1, VDAC2 (PMID 16344271)
- ACTG1, DNAJC27, DYNLRB1, HSPA5, HSPA8, HSPA9, HSPD1, HYOU1, NUCB1, PSMA1, UCHL1, VIM (PMID 19550292)
- ITGA4, ITGA5, ITGAV, ITGB1, ITGB3, ITGB4, PTK2 (PMID 28741790)
- BIRC5, CDC25C, EGFR, MTOR, MYC, VEGFA (PMID 23754639)
- ALDH1A1, CTNNB1, NANOG, PCNA, PROM1 (PMID 29626521)
- CLDN1, CLDN2, CLDN3, CLDN4, CLDN5 (PMID 24084732)
- MAPK1, MAPK3, MMP2, MMP7 (PMID 21695758)
- CCNA2, CCNB1, CDK1 (PMID 34995734)
- CD44, POU5F1, SOX2 (PMID 33751676)
- LDHA, SNAI1, TWIST1 (PMID 27566995)
- ABCB1, RELA (PMID 24788927)
- AKT1, MDM2 (PMID 24415872)
- BCL2, BCL2L1 (PMID 17513609)
- BID, BIRC2 (PMID 22578287)
- HIF1A, TXN (PMID 28574600)
- AR (PMID 19622577)
- CCND1 (PMID 14693049)
- CFLAR (PMID 25205294)
- FTMT (PMID 21616139)
- KLF4 (PMID 38821455)
- MCL1 (PMID 28571773)
- MMP9 (PMID 25927362)
- NOTCH1 (PMID 23430952)
- XIAP (PMID 21411500)

Diallyl trisulfide results in increased expression of protein:
- AK2, ANXA1, ATP5PD, BTF3, ENO1, FUBP1, HNRNPDL, HNRNPH1, PGK1, PLIN3, S100A11, SRSF1, TAGLN2 (PMID 16344271)
- CASP1, CYCS, GSDMD, NLRP3, PYCARD (PMID 38821455)
- ALPL, CALR, INA, KRT10 (PMID 19550292)
- NANOG, NKX2-1, PAX8, TSHR (PMID 33751676)
- BAX, CCNB1 (PMID 19823037)
- BIRC2, BIRC5 (PMID 21411500)
- CCND1, FAS (PMID 24415872)
- CDH1, HMOX1 (PMID 23412769)
- TIMP1, TIMP2 (PMID 24084732)
- BAK1 (PMID 17513609)
- BBC3 (PMID 24460275)
- CDKN1A (PMID 16222732)
- CDKN1B (PMID 14693049)
- KIT (PMID 23663050)
- NFKBIA (PMID 24788927)
- NOS3 (PMID 20229525)
- NQO1 (PMID 24489685)
- TNFRSF10B (PMID 28571773)
- TP53 (PMID 23754639)
- TXNIP (PMID 30396169)

Diallyl trisulfide affects the expression of protein:
- MAP2K7, MAP3K3, MMP9, NOS2, PTGS2 (PMID 21695758)
- BMI1, PLAUR (PMID 27129776)

Diallyl trisulfide results in decreased phosphorylation of protein:
- MAPK1, MAPK3 (PMID 25205294)
- AKT1 (PMID 22020565)
- BAD (PMID 27566995)
- CTNNB1 (PMID 23663050)
- NFKBIA (PMID 25927362)

Diallyl trisulfide results in increased phosphorylation of protein:
- AKT1, GSK3B, NFKBIA (PMID 23663050)
- JUN (PMID 16707465)
- NOS3 (PMID 20229525)
- SHC1 (PMID 21616139)

Diallyl trisulfide results in increased activity of protein:
- BAK1, BAX (PMID 23412769)
- CASP8, CASP9 (PMID 22595511)
- CASP3 (PMID 20055834)

Diallyl trisulfide results in increased cleavage of protein:
- CASP3, CASP8, CTNNB1 (PMID 22578287)
- CASP9, PARP1 (PMID 20055834)

Diallyl trisulfide affects the localization of protein:
- CCNB1, CDK1 (PMID 20143254)
- FOS, JUN (PMID 25927362)
- TP53 (PMID 24415872)

Diallyl trisulfide results in decreased activity of protein:
- KCNA5, KCNH2 (PMID 23272117)
- MMP2, MMP9 (PMID 24084732)
- F3 (PMID 35022635)

Diallyl trisulfide results in increased degradation of protein:
- DFFA, MDM2 (PMID 23754639)
- XIAP (PMID 21411500)

Diallyl trisulfide results in decreased secretion of protein:
- CCL2 (PMID 34848446)
- TNF (PMID 16110831)

Diallyl trisulfide results in decreased expression of protein modified form:
- GSK3B (PMID 29626521)
- PTK2 (PMID 28741790)

Diallyl trisulfide results in decreased degradation of protein:
- NFKBIA (PMID 25205294)
- NOS3 (PMID 20229525)

Diallyl trisulfide results in decreased expression of:
- BCL2 (PMID 22595511)

Diallyl trisulfide results in increased secretion of protein:
- IL1B (PMID 38821455)

Diallyl trisulfide binds to protein:
- KEAP1 (PMID 24489685)

Diallyl trisulfide results in increased susceptibility to protein:
- TNFSF10 (PMID 28571773)

Diallyl trisulfide results in decreased reduction of protein:
- TXN (PMID 30396169)

Interactions in context:
- diallyl trisulfide inhibits the reaction [[Oxygen deficiency co-treated with Oxygen] results in decreased expression of ACTA2 protein] (PMID 28157488)
- diallyl trisulfide inhibits the reaction [propargylglycine results in decreased expression of ACTA2 protein] (PMID 28157488)
- Acetylcysteine inhibits the reaction [diallyl trisulfide results in increased phosphorylation of AKT1 protein] (PMID 24489685)
- diallyl trisulfide results in decreased expression of and results in decreased phosphorylation of AKT1 protein (PMID 33751676)
- Iodoacetamide inhibits the reaction [diallyl trisulfide results in decreased phosphorylation of AKT1 protein] (PMID 33751676)
- pyrazolanthrone inhibits the reaction [diallyl trisulfide results in decreased phosphorylation of AKT1 protein] (PMID 22020565)
- SHC1 protein modified form inhibits the reaction [diallyl trisulfide results in decreased phosphorylation of AKT1 protein] (PMID 22020565)
- diallyl trisulfide inhibits the reaction [CTNNB1 protein results in increased expression of ALDH1A1 protein] (PMID 29626521)
- diallyl trisulfide inhibits the reaction [Oxygen deficiency results in increased expression of ANGPTL4 mRNA] (PMID 28574600)
- diallyl trisulfide inhibits the reaction [Metribolone affects the localization of AR protein] (PMID 19622577)
- SOD2 protein inhibits the reaction [diallyl trisulfide results in increased activity of BAK1 protein] (PMID 23412769)
- diallyl trisulfide inhibits the reaction [Glucose results in increased expression of BAX protein] (PMID 31115753)
- Acetylcysteine inhibits the reaction [diallyl trisulfide results in decreased expression of BCL2 protein] (PMID 22578287)
- diallyl trisulfide inhibits the reaction [Glucose results in decreased expression of BCL2 protein] (PMID 31115753)
- Acetylcysteine affects the reaction [diallyl trisulfide results in increased cleavage of CASP1 protein] (PMID 38821455)
- belnacasan affects the reaction [diallyl trisulfide results in increased cleavage of CASP1 protein] (PMID 38821455)
- diallyl trisulfide affects the expression of and results in increased cleavage of CASP1 protein (PMID 38821455)
- Acetylcysteine inhibits the reaction [diallyl trisulfide results in increased cleavage of CASP3 protein] (PMID 22578287)
- diallyl trisulfide inhibits the reaction [Glucose results in increased activity of CASP3 protein] (PMID 31115753)
- [diallyl trisulfide results in increased susceptibility to TNFSF10 protein] which results in increased cleavage of CASP3 protein (PMID 28571773)
- LDHA protein inhibits the reaction [diallyl trisulfide results in increased cleavage of CASP3 protein] (PMID 27566995)
- Acetylcysteine inhibits the reaction [diallyl trisulfide results in increased cleavage of CASP8 protein] (PMID 22578287)
- [diallyl trisulfide results in increased susceptibility to TNFSF10 protein] which results in increased cleavage of CASP8 protein (PMID 28571773)
- Acetylcysteine inhibits the reaction [diallyl trisulfide results in increased cleavage of CASP9 protein] (PMID 22578287)
- [diallyl trisulfide results in increased susceptibility to TNFSF10 protein] which results in increased cleavage of CASP9 protein (PMID 28571773)
- diallyl trisulfide promotes the reaction [NOS3 protein binds to CAV1 protein] (PMID 20229525)
- diallyl trisulfide inhibits the reaction [TNF protein results in increased expression of CCL2 mRNA] (PMID 34848446)
- diallyl trisulfide inhibits the reaction [TNF protein results in increased secretion of CCL2 protein] (PMID 34848446)
- diallyl trisulfide promotes the reaction [CDK1 protein binds to CCNB1 protein] (PMID 20143254)
- diallyl trisulfide results in decreased activity of [CDK1 protein binds to CCNB1 protein] (PMID 20143254)
- diallyl trisulfide results in decreased expression of and results in increased phosphorylation of CDC25C protein (PMID 20143254)
- diallyl trisulfide results in increased phosphorylation of and results in increased degradation of CDC25C protein (PMID 16707465)
- EUK-134 inhibits the reaction [diallyl trisulfide results in increased phosphorylation of and results in increased degradation of CDC25C protein] (PMID 16707465)
- SOD2 protein inhibits the reaction [diallyl trisulfide results in increased expression of CDH1 protein] (PMID 23412769)
- diallyl trisulfide results in decreased expression of and results in increased phosphorylation of CDK1 protein (PMID 23754639)
- diallyl trisulfide inhibits the reaction [CTNNB1 protein results in decreased expression of CDKN1A protein] (PMID 29626521)
- diallyl trisulfide inhibits the reaction [CTNNB1 protein results in increased expression of NANOG protein] (PMID 29626521)
- diallyl trisulfide inhibits the reaction [CTNNB1 protein results in increased expression of PCNA protein] (PMID 29626521)
- diallyl trisulfide inhibits the reaction [CTNNB1 protein results in increased expression of PROM1 protein] (PMID 29626521)
- diallyl trisulfide inhibits the reaction [Glucose results in increased expression of CYCS protein] (PMID 31115753)
- FOXQ1 protein inhibits the reaction [diallyl trisulfide results in increased expression of DACH1 mRNA] (PMID 27129776)
- diallyl trisulfide inhibits the reaction [[Oxygen deficiency co-treated with Oxygen] results in decreased expression of DES protein] (PMID 28157488)
- diallyl trisulfide inhibits the reaction [propargylglycine results in decreased expression of DES protein] (PMID 28157488)
- diallyl trisulfide inhibits the reaction [Glucose results in increased expression of DNM1L protein] (PMID 31115753)
- diallyl trisulfide inhibits the reaction [ICAM1 protein results in increased expression of F3 mRNA] (PMID 35022635)
- diallyl trisulfide inhibits the reaction [TNF protein results in increased expression of F3 mRNA] (PMID 35022635)
- diallyl trisulfide inhibits the reaction [TNF protein results in increased expression of F3 protein] (PMID 35022635)
- diallyl trisulfide inhibits the reaction [VCAM1 protein results in increased expression of F3 mRNA] (PMID 35022635)
- diallyl trisulfide results in decreased expression of and affects the localization of FOXQ1 protein (PMID 27129776)
- FOXQ1 protein inhibits the reaction [diallyl trisulfide results in decreased expression of MYC mRNA] (PMID 27129776)
- benzyloxycarbonylleucyl-leucyl-leucine aldehyde inhibits the reaction [diallyl trisulfide results in increased degradation of and results in decreased expression of FTH1 protein] (PMID 16707465)
- diallyl trisulfide results in increased degradation of and results in decreased expression of FTH1 protein (PMID 16707465)
- benzyloxycarbonylleucyl-leucyl-leucine aldehyde inhibits the reaction [diallyl trisulfide results in increased degradation of and results in decreased expression of FTL protein] (PMID 16707465)
- diallyl trisulfide results in increased degradation of and results in decreased expression of FTL protein (PMID 16707465)
- MAP2K4 protein affects the reaction [diallyl trisulfide results in increased degradation of FTL protein] (PMID 16707465)
- MAP2K7 protein affects the reaction [diallyl trisulfide results in increased degradation of FTL protein] (PMID 16707465)
- [diallyl trisulfide results in decreased expression of FTMT protein] which results in increased abundance of Iron (PMID 21616139)
- SHC1 protein affects the reaction [diallyl trisulfide results in decreased expression of FTMT protein] (PMID 21616139)
- Acetylcysteine affects the reaction [diallyl trisulfide results in increased expression of and results in increased cleavage of GSDMD protein] (PMID 38821455)
- belnacasan affects the reaction [diallyl trisulfide results in increased expression of and results in increased cleavage of GSDMD protein] (PMID 38821455)
- diallyl trisulfide results in increased expression of and results in increased cleavage of GSDMD protein (PMID 38821455)
- diallyl trisulfide inhibits the reaction [benzyloxycarbonylleucyl-leucyl-leucine aldehyde results in decreased degradation of HIF1A protein] (PMID 28574600)
- diallyl trisulfide inhibits the reaction [Oxygen deficiency results in increased expression of HIF1A protein] (PMID 28574600)
- Acetylcysteine inhibits the reaction [diallyl trisulfide results in increased expression of HMOX1 protein] (PMID 24489685)
- Dithiothreitol inhibits the reaction [diallyl trisulfide results in increased expression of HMOX1 protein] (PMID 24489685)
- NFE2L2 mutant form inhibits the reaction [diallyl trisulfide results in increased expression of HMOX1 protein] (PMID 24489685)
- SOD2 protein inhibits the reaction [diallyl trisulfide results in increased expression of HMOX1 protein] (PMID 23412769)
- diallyl trisulfide inhibits the reaction [TNF protein results in increased expression of IKBKE mRNA] (PMID 34848446)
- Acetylcysteine affects the reaction [diallyl trisulfide results in increased expression of and results in increased cleavage of IL1B protein] (PMID 38821455)
- belnacasan affects the reaction [diallyl trisulfide results in increased expression of and results in increased cleavage of IL1B protein] (PMID 38821455)
- belnacasan inhibits the reaction [diallyl trisulfide results in increased secretion of IL1B protein] (PMID 38821455)
- diallyl trisulfide inhibits the reaction [TNF protein affects the localization of JUN protein modified form] (PMID 35022635)
- MAP2K7 protein affects the reaction [diallyl trisulfide results in increased phosphorylation of JUN protein] (PMID 16707465)
- diallyl trisulfide binds to and results in decreased activity of KCND3 protein (PMID 23272117)
- diallyl trisulfide results in decreased expression of and results in decreased activity of KCNH2 protein (PMID 24504171)
- diallyl trisulfide promotes the reaction [KEAP1 mutant form affects the localization of NFE2L2 protein] (PMID 24489685)
- diallyl trisulfide inhibits the reaction [Oxygen deficiency results in increased expression of L1CAM mRNA] (PMID 28574600)
- diallyl trisulfide inhibits the reaction [Oxygen deficiency results in increased expression of L1CAM protein] (PMID 28574600)
- LDHA protein inhibits the reaction [diallyl trisulfide results in decreased expression of MMP2 protein] (PMID 27566995)
- LDHA protein inhibits the reaction [diallyl trisulfide results in decreased expression of MMP9 protein] (PMID 27566995)
- LDHA protein inhibits the reaction [diallyl trisulfide results in decreased expression of SNAI1 protein] (PMID 27566995)
- LDHA protein inhibits the reaction [diallyl trisulfide results in decreased expression of TWIST1 protein] (PMID 27566995)
- LDHA protein results in decreased susceptibility to diallyl trisulfide (PMID 27566995)
- diallyl trisulfide inhibits the reaction [Oxygen deficiency results in increased expression of LOX mRNA] (PMID 28574600)
- diallyl trisulfide inhibits the reaction [Oxygen deficiency results in increased expression of LOXL4 mRNA] (PMID 28574600)
- MAP2K4 protein affects the reaction [diallyl trisulfide results in increased abundance of Reactive Oxygen Species] (PMID 16707465)
- diallyl trisulfide inhibits the reaction [TNF protein results in increased expression of MAPK8 mRNA] (PMID 34848446)
- diallyl trisulfide results in decreased expression of and results in decreased activity of MMP2 protein (PMID 23430952, 27566995)
- NOTCH1 mutant form promotes the reaction [diallyl trisulfide results in decreased activity of MMP2 protein] (PMID 23430952)
- diallyl trisulfide results in decreased expression of and results in decreased activity of MMP9 protein (PMID 23430952, 27566995)
- NOTCH1 mutant form promotes the reaction [diallyl trisulfide results in decreased activity of MMP9 protein] (PMID 23430952)
- Acetylcysteine inhibits the reaction [diallyl trisulfide affects the localization of NFE2L2 protein] (PMID 24489685)
- diallyl trisulfide results in increased expression of and affects the localization of NFE2L2 protein (PMID 24489685)
- Dithiothreitol inhibits the reaction [diallyl trisulfide affects the localization of NFE2L2 protein] (PMID 24489685)
- NFE2L2 mutant form inhibits the reaction [diallyl trisulfide results in increased expression of NQO1 protein] (PMID 24489685)
- Acetylcysteine affects the reaction [diallyl trisulfide results in increased expression of NLRP3 protein] (PMID 38821455)
- Wortmannin inhibits the reaction [diallyl trisulfide results in increased phosphorylation of NOS3 protein] (PMID 20229525)
- NOTCH1 mutant form promotes the reaction [diallyl trisulfide results in decreased secretion of VEGFA protein] (PMID 23430952)
- Acetylcysteine inhibits the reaction [diallyl trisulfide results in increased expression of NQO1 protein] (PMID 24489685)
- Dithiothreitol inhibits the reaction [diallyl trisulfide results in increased expression of NQO1 protein] (PMID 24489685)
- Acetylcysteine inhibits the reaction [diallyl trisulfide results in increased cleavage of PARP1 protein] (PMID 22578287)
- [diallyl trisulfide results in increased abundance of Hydrogen Sulfide] which results in increased expression of POU5F1 mRNA (PMID 33180827)
- diallyl trisulfide inhibits the reaction [[Oxygen deficiency co-treated with Oxygen] results in increased expression of RBP1 protein] (PMID 28157488)
- diallyl trisulfide inhibits the reaction [propargylglycine results in increased expression of RBP1 protein] (PMID 28157488)
- diallyl trisulfide results in decreased phosphorylation of and affects the localization of RELA protein (PMID 25927362)
- pyrazolanthrone inhibits the reaction [diallyl trisulfide results in increased phosphorylation of SHC1 protein] (PMID 21616139, 22020565)
- SHC1 protein affects the susceptibility to diallyl trisulfide (PMID 21616139)
- SHC1 protein modified form results in decreased susceptibility to diallyl trisulfide (PMID 22020565)
- diallyl trisulfide inhibits the reaction [Oxygen deficiency results in increased expression of SNAI1 protein] (PMID 28574600)
- diallyl trisulfide inhibits the reaction [Oxygen deficiency results in increased expression of SNAI2 protein] (PMID 28574600)
- SOD2 protein inhibits the reaction [diallyl trisulfide results in decreased expression of VIM protein] (PMID 23412769)
- Iodoacetamide inhibits the reaction [diallyl trisulfide results in decreased expression of SOX2 protein] (PMID 33751676)
- Acetylcysteine inhibits the reaction [diallyl trisulfide results in increased expression of TNFRSF10B protein] (PMID 28571773)
- diallyl trisulfide results in increased expression of and affects the localization of TP53 protein (PMID 19823037)
- TXN protein promotes the reaction [diallyl trisulfide results in increased expression of TXNIP protein] (PMID 30396169)
- diallyl trisulfide inhibits the reaction [Oxygen deficiency results in increased expression of and results in increased secretion of VEGFA protein] (PMID 28574600)
- diallyl trisulfide inhibits the reaction [Oxygen deficiency results in increased expression of VEGFA mRNA] (PMID 28574600)
- diallyl trisulfide results in decreased expression of and results in decreased secretion of VEGFA protein (PMID 23430952)
- Acetylcysteine inhibits the reaction [diallyl trisulfide results in decreased expression of XIAP protein] (PMID 22578287)
- benzyloxycarbonylleucyl-leucyl-leucine aldehyde inhibits the reaction [diallyl trisulfide results in decreased expression of XIAP protein] (PMID 21411500)
- XIAP protein results in decreased susceptibility to diallyl trisulfide (PMID 21411500)

Effects on cell and tissue processes:
- diallyl trisulfide results in decreased activation of protein kinase B activity, in Melanocytes, Cell Line, Tumor (PMID 25205294)
- diallyl trisulfide results in decreased aldehyde dehydrogenase [NAD(P)+] activity, in Breast, Cell Line, Tumor (PMID 27129776)
- FOXQ1 protein inhibits the reaction [diallyl trisulfide results in decreased aldehyde dehydrogenase [NAD(P)+] activity], in Breast, Cell Line, Tumor (PMID 27129776)
- [diallyl trisulfide results in increased abundance of Hydrogen Sulfide] which results in increased alkaline phosphatase activity, in Dermis, Fibroblasts, Cells, Cultured, Spheroids, Cellular (PMID 33180827)
- diallyl trisulfide inhibits the reaction [[Glucose results in increased negative regulation of protein serine/threonine kinase activity] which results in decreased AMP-activated protein kinase activity], in Human Umbilical Vein Endothelial Cells (PMID 31115753)
- diallyl trisulfide inhibits the reaction [[[Glucose results in increased negative regulation of protein serine/threonine kinase activity] which results in decreased AMP-activated protein kinase activity] inhibits the reaction [diallyl trisulfide inhibits the reaction [Glucose results in increased expression of DNM1L protein]]], in Human Umbilical Vein Endothelial Cells (PMID 31115753)
- diallyl trisulfide inhibits the reaction [[[Glucose results in increased negative regulation of protein serine/threonine kinase activity] which results in decreased AMP-activated protein kinase activity] inhibits the reaction [diallyl trisulfide inhibits the reaction [Glucose results in increased negative regulation of mitochondrial membrane potential]]], in Human Umbilical Vein Endothelial Cells, Mitochondria (PMID 31115753)
- diallyl trisulfide inhibits the reaction [[[Glucose results in increased negative regulation of protein serine/threonine kinase activity] which results in decreased AMP-activated protein kinase activity] inhibits the reaction [diallyl trisulfide inhibits the reaction [Glucose results in increased positive regulation of apoptotic process]]], in Human Umbilical Vein Endothelial Cells (PMID 31115753)
- diallyl trisulfide inhibits the reaction [[[Glucose results in increased negative regulation of protein serine/threonine kinase activity] which results in decreased AMP-activated protein kinase activity] inhibits the reaction [diallyl trisulfide inhibits the reaction [Glucose results in increased positive regulation of reactive oxygen species biosynthetic process]]], in Human Umbilical Vein Endothelial Cells, Cytoplasm (PMID 31115753)
- diallyl trisulfide inhibits the reaction [[[Glucose results in increased negative regulation of protein serine/threonine kinase activity] which results in decreased AMP-activated protein kinase activity] inhibits the reaction [diallyl trisulfide inhibits the reaction [Glucose results in increased positive regulation of reactive oxygen species biosynthetic process]]], in Human Umbilical Vein Endothelial Cells, Mitochondria (PMID 31115753)
- [[Glucose results in increased negative regulation of protein serine/threonine kinase activity] which results in decreased AMP-activated protein kinase activity] inhibits the reaction [diallyl trisulfide inhibits the reaction [Glucose results in increased expression of DNM1L protein]], in Human Umbilical Vein Endothelial Cells (PMID 31115753)
- [[Glucose results in increased negative regulation of protein serine/threonine kinase activity] which results in decreased AMP-activated protein kinase activity] inhibits the reaction [diallyl trisulfide inhibits the reaction [Glucose results in increased negative regulation of mitochondrial membrane potential]], in Human Umbilical Vein Endothelial Cells, Mitochondria (PMID 31115753)
- [[Glucose results in increased negative regulation of protein serine/threonine kinase activity] which results in decreased AMP-activated protein kinase activity] inhibits the reaction [diallyl trisulfide inhibits the reaction [Glucose results in increased positive regulation of apoptotic process]], in Human Umbilical Vein Endothelial Cells (PMID 31115753)
- [[Glucose results in increased negative regulation of protein serine/threonine kinase activity] which results in decreased AMP-activated protein kinase activity] inhibits the reaction [diallyl trisulfide inhibits the reaction [Glucose results in increased positive regulation of reactive oxygen species biosynthetic process]], in Human Umbilical Vein Endothelial Cells, Cytoplasm (PMID 31115753)
- [[Glucose results in increased negative regulation of protein serine/threonine kinase activity] which results in decreased AMP-activated protein kinase activity] inhibits the reaction [diallyl trisulfide inhibits the reaction [Glucose results in increased positive regulation of reactive oxygen species biosynthetic process]], in Human Umbilical Vein Endothelial Cells, Mitochondria (PMID 31115753)
